Relations of Homo sapiens ARHGAP33 in Comparative Toxicogenomics Database, through Pathway Commons

ARHGAP33 is affected by Arsenic [PMID 25304211]; Resveratrol [PMID 23557933]; benzo[a]pyrene [PMID 27901495]; cadmium atom [PMID 35301059]; cisplatin [PMID 27392435]; gold molecular entity [PMID 34973136]; paracetamol [PMID 26690555]; perfluorooctane-1-sulfonic acid [PMID 27153767]; sodium arsenite [PMID 34032870]; sunitinib [PMID 31533062]; temozolomide [PMID 31758290]; testosterone [PMID 33359661]; titanium dioxide [PMID 34973136]; valproic acid [PMID 29154799].